ITPR1, inositol 1,4,5-trisphosphate receptor, type 1 (Homo sapiens)
============================================================

Lipid-related gene in the LIPID MAPS Proteome Database (LMP002190). Gene ID 3708. UniProt Q59H91.

Synonyms: ACV; CLA4; INSP3R1; IP3R; IP3R1; PPP1R94; SCA15; SCA16; SCA29
Map Location: 3p26.1
Summary: This gene encodes an intracellular receptor for inositol 1,4,5-trisphosphate. Upon stimulation by inositol 1,4,5-trisphosphate, this receptor mediates calcium release from the endoplasmic reticulum. Mutations in this gene cause spinocerebellar ataxia type 15, a disease associated with an heterogeneous group of cerebellar disorders. Multiple transcript variants have been identified for this gene. [provided by RefSeq, Nov 2009]
KEGG pathways: cGMP-PKG signaling pathway; Inflammatory mediator regulation of TRP channels; Oxytocin signaling pathway; Platelet activation
GO function: inositol 1,4,5-trisphosphate-sensitive calcium-release channel activity (IEA)
GO component: endoplasmic reticulum (IEA); membrane (IEA)
Domains: Inositol 1,4,5-trisphosphate-binding protein receptor; MIR_motif; RIH (RyR and IP3R Homology) domain; Ryanodine receptor-related